tap2a (ZFIN:ZDB-GENE-030616-245)
GO-CAM causal activity model. Organism: Danio rerio.

Annotated activities:
- tap2a acts causally upstream of or within response to cadmium ion [expression pattern: PMID 16799861]